A drug

[Properties]
Formula: C809H1301N229O240S5
Exact mass: 18224.5242
Mol weight: 18235.7015
Type: Peptide
Sequence: APPRLICDSR VLERYLLEAK EAENITTGCA EHCSLNENIT VPDTKVNFYA WKRMEVGQQA VEVWQGLALL SEAVLRGQAL LVNSSQPWEP LQLHVDKAVS GLRSLTTLLR ALGAQKEAIS PPDAASAAPL RTITADTFRK LFRVYSNFLR GKLKLYTGEA CRTGD (Disulfide bridge: 7-161; 29-33)

[Efficacy]
Anti-anemic, Erythropoietin receptor agonist

[Targets]
EPOR

[Pathways of the targets]
Cytokine-cytokine receptor interaction
Jak-STAT signaling pathway

Name of this drug: Epoetin kappa (genetical recombination) (Epoetin alfa biosimilar 1) (JAN)
KEGG drug D09737
Also called: Epoetin kappa (INN); Epoetin alfa BS (TN)

[Classification]
Anatomical Therapeutic Chemical (ATC) classification > B BLOOD AND BLOOD FORMING ORGANS > B03 ANTIANEMIC PREPARATIONS > B03X OTHER ANTIANEMIC PREPARATIONS > B03XA Other antianemic preparations > B03XA01 Erythropoietin
Therapeutic category of drugs in Japan > 3  Agents affecting metabolism > 39  Other agents affecting metabolism > 399  Miscellaneous > 3999  Others
Target-based classification of drugs > Cytokine receptors > Class I cytokine receptors (hematopoietin family receptors) > erythropoietin receptor > Erythropoietin

[Comment]
See Epoetin alfa
Therapeutic category:
ATC code:
Chemical group:

[Cross-references]
CAS:
879555-13-2
PubChem:
» Japanese version   » Back
